Model of BT3172-directed metabolic regulation
A hybrid two-component system protein of a prominent human gut symbiont couples glycan sensing in vivo to carbohydrate metabolism. Erica D. Sonnenburg, et al. Proc Natl Acad Sci U S A. 2006 Jun 6;103(23):8834-8839. PMC1472243, F4

Model of BT3172-directed metabolic regulation. B. thetaiotaomicron has 32 HTCS proteins that incorporate the elements of classical two-component signaling proteins [a sensor, phosphoacceptor (HisKA), histidine kinase (HATPase_c), response regulator receiver (Response_reg), and signal output domain] in one polypeptide. Structural diversity among HTCS proteins is greatest among their sensor domains. This domain in BT3172 (Met-1-Glu-745) contains three predicted transmembrane spanning elements, producing periplasmic- and cytoplasmic-facing elements. Expression of BT3172 is induced by mannosides; the HTCS, in turn, induces expression of α-mannosidases required for breakdown of mannosides. Asp-146-Ser-299 of the cytoplasmic portion of BT3172's sensor domain serves as a site for binding two proteins: glucose 6-phosphate isomerase (EC 5.3.1.9; key enzyme in the glycolytic pathway) and glucose 6-phosphate dehydrogenase (EC 1.1.1.49; catalyzes the first step in the pentose phosphate shunt). Loss of BT3172 diminishes glycolytic pathway activity in vivo and in vitro. The organization of BT3172 and its interacting partners links sensing the availability of carbohydrates in the environment with regulation of bacterial carbohydrate metabolism.
